Relations of Homo sapiens KRT16P3 in Comparative Toxicogenomics Database, through Pathway Commons

KRT16P3 is affected by bis(2-chloroethyl) sulfide [PMID 25102026]; obeticholic acid [PMID 27939613]; sodium arsenite [PMID 34032870]; triclosan [PMID 30510588]; valproic acid [PMID 29154799].